YNCD0001W (SGD:S000006576)
GO-CAM causal activity model. Organism: Saccharomyces cerevisiae S288C.

Annotated activities:
- YNCD0001W acts in translational elongation [PMID 9023104]
- YNCD0001W acts in regulation of translation in response to stress [PMID 27609601]
- YNCD0001W has ribosome binding [PMID 27609601]
- YNCD0001W has translation repressor activity [PMID 27609601]
- YNCD0001W has triplet codon-amino acid adaptor activity [PMID 9023104]
Other statements:
- YNCD0001W (located in cytosol) [PMID 9023104]